Reaction: H2O + Glucose 6-phosphate <-> Phosphate + Glucose (SABIO-RK)

Bacillus subtilis: 5-amino-6-(5-phospho-D-ribitylamino)uracil phosphatase (EC 3.1.3.104), ycsE (P42962). Source: Catalysis of an Essential Step in Vitamin B2 Biosynthesis by a Consortium of Broad Spectrum Hydrolases (PMID 26316208).
  - H2O + Glucose 6-phosphate => Phosphate + Glucose; activated by Mg2+
Escherichia coli: acid phosphatase (EC 3.1.3.2).
  - H2O + Glucose 6-phosphate => Phosphate + Glucose; rate law Michaelis-Menten; recombinant; pH 6, 37 °C; Km(Glucose 6-phosphate) 0.001288 M, kcat/Km(Glucose 6-phosphate) 7800 M^-1 s^-1, kcat 10 s^-1, concentration(unknown compound) 1.42e-08 M
Homo sapiens: alkaline phosphatase (EC 3.1.3.1). Source: Partial purification and some properties of human liver alkaline phosphatase (PMID 945751).
  - H2O + Glucose 6-phosphate => Phosphate + Glucose; tissue liver; pH 10, 37 °C; specific enz. activity 0.0003517 mol s^-1 g^-1, Km(Glucose 6-phosphate) 0.0013 M
  - Glucose 6-phosphate + H2O => Glucose + Phosphate; tissue liver; pH 8.5, 37 °C; Km(Glucose 6-phosphate) 3.3e-05 M, specific enz. activity 0.0001167 mol s^-1 g^-1
Homo sapiens: alkaline phosphatase (EC 3.1.3.1), ALPI (P09923). Source: Partial purification of human intestinal alkaline phosphatase with affinity chromotography. Some properties and interaction of concanavalin A with alkaline phosphatase (PMID 823966).
  - Glucose 6-phosphate + H2O => Phosphate + Glucose; tissue intestine; pH 8.5, 37 °C; Km(Glucose 6-phosphate) 2.9e-05 M, Vmax 1.25e-05 mol s^-1 g^-1
  - Glucose 6-phosphate + H2O => Phosphate + Glucose; tissue intestine; pH 10, 37 °C; Vmax 3.8e-05 mol s^-1 g^-1, Km(Glucose 6-phosphate) 0.00099 M
Homo sapiens: N-acylneuraminate-9-phosphatase (EC 3.1.3.29), NANP (Q8TBE9). Source: Identification of the sequence encoding N-acetylneuraminate-9-phosphate phosphatase (PMID 16237198).
  - H2O + Glucose 6-phosphate => Phosphate + Glucose
  values for wildtype polyHis tagged, pH 7.4, 37.0 °C: kcat/Km(Glucose 6-phosphate) 7 M^-1 s^-1
Ipomoea batatas: acid phosphatase (EC 3.1.3.2), PAP1 (Q9SE00). Source: Binuclear metal centers in plant purple acid phosphatases: Fe-Mn in sweet potato and Fe-Zn in soybean (PMID 10510276).
  - Glucose 6-phosphate + H2O => Phosphate + Glucose; tissue tuber; cofactor Fe3+, Mn2+; 25 °C; Km(Glucose 6-phosphate) 0.00092 ± 8e-05 M, kcat 1210 ± 10 s^-1, kcat/Km(Glucose 6-phosphate) 8e+05 M^-1 s^-1
Lactococcus lactis subsp. lactis: sugar-phosphatase (EC 3.1.3.23). Source: Purification and characterization of a small membrane-associated sugar phosphate phosphatase that is allosterically activated by HPr(Ser(P)) of the phosphotransferase system in Lactococcus lactis (PMID 7622485).
  - H2O + Glucose 6-phosphate => Glucose + Phosphate
  - H2O + Glucose 6-phosphate => Glucose + Phosphate; activated by HPr S46A
  - Glucose 6-phosphate + H2O => Phosphate + Glucose; activated by HPr S46D
Lilium longiflorum: inositol-phosphate phosphatase (EC 3.1.3.25). Source: myo-Inositol-1-Phosphatase from the Pollen of Lilium longiflorum Thunb (PMID 16662572).
  - Glucose 6-phosphate + H2O => Phosphate + Glucose; tissue pollen; cofactor Mg2+; pH 8.5, 37 °C; Km(Glucose 6-phosphate) 0.00171 M, concentration(Mg2+) 0.004 M
Mus musculus: Phosphoric monoester hydrolases (EC 3.1.3).
  - Glucose 6-phosphate + H2O => Phosphate + Glucose; rate law Michaelis-Menten; recombinant; pH 5.5, 37 °C; Km(Glucose 6-phosphate) 0.031 M, Vmax 1.6 s^-1, concentration(Mg2+) 0.008 M
Mustela vison: glucose-6-phosphatase (EC 3.1.3.9). Source: Activities of carbohydrate and amino acid metabolizing enzymes from liver of mink (Mustela vison) and preliminary observations on steady state kinetics of the enzymes (PMID 7584847).
  - Glucose 6-phosphate + H2O => Glucose + Phosphate; tissue liver; rate law Michaelis-Menten; pH 6.5, 37 °C; concentration(Glucose 6-phosphate) 0 to 0.025 M, Km(Glucose 6-phosphate) 0.00181 ± 0.00013 M
Streptococcus bovis: glucose-6-phosphatase (EC 3.1.3.9). Source: Properties of two sugar phosphate phosphatases from Streptococcus bovis and their potential involvement in inducer expulsion (PMID 7592500).
  - H2O + Glucose 6-phosphate => Glucose + Phosphate; activated by HPr S46D; rate law Michaelis-Menten; pH 7, 39 °C; Km(Glucose 6-phosphate) 0.07 M, concentration(HPr S46D) 0 M, concentration(Glucose 6-phosphate) 0.01 to 0.1 M, Vmax 9.5e-06 mol s^-1 g^-1
  - Glucose 6-phosphate + H2O => Glucose + Phosphate; activated by HPr S46D; rate law Michaelis-Menten; pH 7, 39 °C; Vmax 2.917e-05 mol s^-1 g^-1, concentration(HPr S46D) 3e-05 M, concentration(Glucose 6-phosphate) 0 to 0.1 M, Km(Glucose 6-phosphate) 0.011 M